Methylcrotonoyl-CoA carboxylase subunit alpha, mitochondrial

Organism: Arabidopsis thaliana

Subunits:
Methylcrotonoyl-CoA carboxylase subunit alpha, mitochondrial (MCCA, UniProt Q42523), EC 6.4.1.4. Biotin-attachment subunit of the 3-methylcrotonyl-CoA carboxylase, an enzyme that catalyzes the conversion of 3-methylcrotonyl-CoA to 3-methylglutaconyl-CoA, a critical step for leucine and isovaleric acid catabolism
Methylcrotonoyl-CoA carboxylase beta chain, mitochondrial (MCCB, UniProt Q9LDD8), EC 6.4.1.4. Carboxyltransferase subunit of the 3-methylcrotonyl-CoA carboxylase, an enzyme that catalyzes the conversion of 3-methylcrotonyl-CoA to 3-methylglutaconyl-CoA, a critical step for leucine and isovaleric acid catabolism.

Reactions catalysed:
3-Methylcrotonyl-CoA + Adenosine triphosphate + Hydrogen carbonate => 3-Methylglutaconyl-CoA + Hydrogen Ion + Adenosine diphosphate + Phosphate